parinaroyl-coenzyme A
Rattus norvegicus, Comparative Toxicogenomics Database, MeSH C086427

Parinaroyl-coenzyme A binds to protein:
- Fabp1 (PMID 30232874)

Interactions in context:
- Dronabinol inhibits the reaction [parinaroyl-coenzyme A binds to FABP1 protein] (PMID 30232874)
